TXNDC17
Organism: Homo sapiens
Identifier: Q9BRA2
Protein name: Thioredoxin domain-containing protein 17

Regulation collected from pathway and interaction resources:
1. Binding partners, no direction known: EXOSC8 [HuRI, IntAct; PMID 25416956, 32296183]; INS [HPRD, SPIKE; PMID 14607844, 16189514]

Intercellular roles and location: intracellular